MNXR187974: deacetylvindoline O-acetyltransferase

Reaction: acetyl-CoA + deacetylvindorosine = CoA + vindorosine
Mass and charge balanced.
Compounds:
- acetyl-CoA (MNXM1104266; chebi:57288), C23H34N7O17P3S, charge -4, SMILES CC(=O)SCCNC(=O)CCNC(=O)[C@H](O)C(C)(C)COP(=O)([O-])OP(=O)([O-])OC[C@H]1O[C@@H](N2C=NC3=C2N=CN=C3N)[C@H](O)[C@@H]1OP(=O)([O-])[O-]
- deacetylvindorosine (MNXM818421; metacycM:CPD-19899), C22H29N2O4, charge 1, SMILES CC[C@]12C=CC[NH+]3CC[C@@]4(C5=C(C=CC=C5)N(C)C4[C@@](O)(C(=O)OC)[C@@H]1O)[C@@H]32
- CoA (MNXM727276; chebi:57287), C21H32N7O16P3S, charge -4, SMILES CC(C)(COP(=O)([O-])OP(=O)([O-])OC[C@H]1O[C@@H](N2C=NC3=C2N=CN=C3N)[C@H](O)[C@@H]1OP(=O)([O-])[O-])[C@@H](O)C(=O)NCCC(=O)NCCS
- vindorosine (MNXM819905; metacycM:CPD-19895), C24H31N2O5, charge 1, SMILES CC[C@]12C=CC[NH+]3CC[C@@]4(C5=C(C=CC=C5)N(C)C4[C@@](O)(C(=O)OC)[C@@H]1OC(C)=O)[C@@H]32
EC numbers: 2.3.1.107 (deacetylvindoline O-acetyltransferase)

The same reaction in each source database:
- MetaCyc RXN-18624: deacetylvindorosine + acetyl-CoA => vindorosine + coenzyme A
- ModelSEED rxn48393: Acetyl-CoA + deacetylvindorosine = CoA + vindorosine
